OptFlux repository model iAbaylyiV4: O-antigen building blocks biosynthesis (E. coli)
Organism: Acinetobacter baylyi ADP1
2 reactions and 2 genes.
The model file names no subsystems; reactions are grouped by the subsystem or pathway that their identifiers have in BiGG, VMH, KEGG or MetaCyc, so a group may be only a fragment of its pathway.

- utp + n-acetyl-glucosamine-1-phosphate → udp-n-acetyl-d-glucosamine + pyrophosphate in the cytosol. udp-n-acetylglucosamine pyrophosphorylase, encoded by glmU.
- l-glutamine + fructose-6-phosphate → d-glucosamine-6-phosphate + l-glutamate in the cytosol. glucosamine--fructose-6-phosphate aminotransferase (isomerizing), encoded by glmS.